MNXR200812: fatty acid alpha-dioxygenase

Reaction: (2R,9Z)-2-hydroperoxyoctadecenoate (MNXM1114798) = (9Z)-octadecenoate (MNXM1364393) + O2 (MNXM735438)
Mass and charge balanced.
EC numbers: 1.13.11.92 (fatty acid alpha-dioxygenase)

The same reaction in each source database:
- Rhea 63868: (9Z)-octadecenoate + O2 = (2R,9Z)-2-hydroperoxyoctadecenoate
